Involvement of the carnitine shuttle in the mitochondrial Beta-oxidation pathway
The Link Between the Mitochondrial Fatty Acid Oxidation Derangement and Kidney Injury. Lara Console, et al. Front Physiol. 2020;11:794. PMC7363843, FIGURE 1

Involvement of the carnitine shuttle in the mitochondrial β-oxidation pathway. The picture represents a sketch of renal proximal tubule cells. Fatty acids (FA) enter the cytosol via CD36. FA are converted in acyl-CoA by acetyl-CoA synthetase (ACS) and then transferred to the mitochondrial matrix by the carnitine shuttle constituted by carnitine-palmitoyltransferase 1 (CPT1), carnitine-acylcarnitine carrier (CAC), and carnitine-palmitoyltransferase 2 (CPT2). Acyl-CoA undergoes β-oxidation (β-ox) with the production of acetyl-CoA that enters the tricarboxylic acid cycle (TCA). NADH and FADH2 generated by β-oxidation and TCA are the electron donors for the electron transport chain (ETC). The Organic Cation Transporter Novel 2 (OCTN2) mediates carnitine entry in the cytosol by a sodium dependent transport reaction.
